Pathway figure: Wnt/Beta-catenin signal transduction pathway in prostate cancer and associated drug resistance
Paper: Wnt/β-catenin signal transduction pathway in prostate cancer and associated drug resistance. Chunyang Wang, et al. Discov Oncol. 2021 Dec;12:40. PMC8777554, F2
Automatic matches of the figure's words to Homo sapiens gene names (unchecked): BAMBI, GSK3B, CTNNB1, APC, RNF43
Automatic matches of the figure's words to Mus musculus gene names (unchecked): Bambi, Ctnnb1, Apc, Rnf43, Myc

Caption: Canonical Wnt/β-catenin pathway.Figure adapted from KEGG database
